Text mining of the figure suggests these Homo sapiens genes: MAPK8, MAPK10, HSP90AA1, BNIP3, AKT3, RPS6KB2, AKT2, MAPK9, HIF1A, RPS6KB1, SETD2, AKT1

Caption: In our system, we showed that Celastrol could induce ROS-mediated autophagy and apoptosis. Celastrol-induced autophagy occurred at an early phase and was initiated by ROS to stimulate AKT/p70S6K signal activation, which promotes HIF-1α translation and BNIP3 expression, leading to autophagy. Apoptosis occurred at a late phase, and the main mechanism by which Celastrol killed HepG2 and H1299 cells was through the ROS-mediated activation of JNK and inhibition of Hsp90 chaperone function, which led to Akt protein depletion and a decrease in Akt activity, finally resulting in the induction of apoptosis.
Paper: Celastrol Stimulates Hypoxia-Inducible Factor-1 Activity in Tumor Cells by Initiating the ROS/Akt/p70S6K Signaling Pathway and Enhancing Hypoxia-Inducible Factor-1α Protein Synthesis. Xiaoxi Han, et al. PLoS One. 2014;9(11):e112470. PMC4226555, F9
Pathway figure: Celastrol Stimulates Hypoxia-Inducible Factor-1 Activity in Tumor Cells by Initiating the ROS/Akt/p70S6K Signaling Pathway and Enhancing Hypoxia-Inducible Factor-1A Protein Synthesis
